Organism: Homo sapiens
Source: CORUM
Cell line: brain
Purification: two hybrid; electrophoretic mobility shift assay
Reference: PMID 9576906

Subunits (2):
- EPAS1 (endothelial PAS domain protein 1): Endothelial PAS domain-containing protein 1
- BMAL1 (basic helix-loop-helix ARNT like 1): Basic helix-loop-helix ARNT-like protein 1

Complex: ARNTL-EPAS1 complex
Synonyms: MOP3-HIF2-alpha complex
Functions: DNA binding
